Organism: Homo sapiens

Transport:
Hydrogen carbonate: Cytosol => Extracellular Space; Sodium: Cytosol => Extracellular Space; transporter in Cell Membrane

Function:
Electrogenic sodium/bicarbonate cotransporter with a Na(+):HCO3(-) stoichiometry varying from 1:2 to 1:3. May regulate bicarbonate influx/efflux at the basolateral membrane of cells and regulate intracellular pH

Enzyme or complex: Electrogenic sodium bicarbonate cotransporter 1 (SLC4A4, UniProt Q9Y6R1)